Type: protein
Organism: Homo sapiens

Curated causal relations that act on it:
1. IL12A (Interleukin-12 subunit alpha) up-regulates [this protein] by binding.
  Evidence (PMID 12023369; Homo sapiens, T-lymphocyte): Like il-12, il-23 binds to the il-12r subunit il-12rbeta1.
2. IL12B (Interleukin-12 subunit beta) up-regulates [this protein] by binding.
  Evidence (PMID 7527811; Homo sapiens): Characterization of the p40 proteins for binding and bioactivity showed that both the p40 monomer and dimer inhibited 125i-labeled il-12 binding to il-12r, but the 80-kda species, having a 50% inhibitory concentration (ic50) of 20 to 70 ng/ml, was at least 20-fold more effective than the monomer. The results suggest that the il-12 p40 subunit contains the essential epitopes for receptor binding.
3. IL23A (Interleukin-23 subunit alpha) up-regulates [this protein] by binding.
  Evidence (PMID 12671732; Homo sapiens): Based on these analyses, we propose an integrated model of il-12rbeta1 structure and function. This significantly enhances our molecular understanding of the human il-12 and il-23 systems.
  Evidence (PMID 12023369; Homo sapiens): Like il-12, il-23 binds to the il-12r subunit il-12rbeta1.

Regulated entity: IL12RB1
Identifier: P42701
Protein name: Interleukin-12 receptor subunit beta-1